# Arsenite methyltransferase (AS3MT, UniProt Q9HBK9)

Organism: Homo sapiens
EC: 2.1.1.137

## Function
Catalyzes the transfer of a methyl group from AdoMet to trivalent arsenicals producing methylated and dimethylated arsenicals. It methylates arsenite to form methylarsonate, Me-AsO(3)H(2), which is reduced by methylarsonate reductase to methylarsonite, Me-As(OH)2. Methylarsonite is also a substrate and it is converted into the much less toxic compound dimethylarsinate (cacodylate), Me(2)As(O)-OH (By similarity).

## Reactions catalysed
Arsenite + S-Adenosylmethionine => Methylarsonate + Hydrogen Ion + S-Adenosylhomocysteine
Methylarsonite + S-Adenosylmethionine => Dimethylarsinate + S-Adenosylhomocysteine + 2 Hydrogen Ion